fidgetin-like protein 1
KEGG ortholog K22766
Symbol: FIGNL1
EC: 5.6.2.-

Pathways:
  Homologous recombination (map03440)

Functional classification:
  KEGG Orthology (KO) > Brite Hierarchies > Protein families: genetic information processing > Chromosome and associated proteins
  KEGG Orthology (KO) > Brite Hierarchies > Protein families: genetic information processing > DNA repair and recombination proteins
  Chromosome and associated proteins > Eukaryotic type > Centrosome formation proteins > Other centrosome associated proteins
  DNA repair and recombination proteins > Eukaryotic type > DSBR (double strand breaks repair) > HR (homologous recombination) > Other HR factors

Genes in model organisms:
  Homo sapiens (human): FIGNL1
  Mus musculus (house mouse): Fignl1
  Drosophila melanogaster (fruit fly): Fign
  Caenorhabditis elegans (nematode): figl-1
  Saccharomyces cerevisiae (budding yeast): SAP1
  Arabidopsis thaliana (thale cress): AT3G27120
  Rattus norvegicus (rat): Fignl1
  Danio rerio (zebrafish): fignl1
  Schizosaccharomyces pombe (fission yeast): knk1, spg4
  Oryza sativa japonica (Japanese rice): 9271031

Cross-references:
  COG: COG0464

References:
  Yuan J and Chen J. FIGNL1-containing protein complex is required for efficient homologous recombination repair. Proc Natl Acad Sci U S A 110:10640-5 (2013) doi:10.1073/pnas.1220662110
